Pathway figure: YAP in tumour immunity: Transcription regulator YAP acts a crucial inhibitor in multiple immunological cells
Paper: Influence of the Hippo-YAP signalling pathway on tumor associated macrophages (TAMs) and its implications on cancer immunosuppressive microenvironment. Wenjie Yang, et al. Ann Transl Med. 2020 Mar;8(6):399. PMC7186717, F3

Caption: The role of YAP in tumour immunity: Transcription regulator YAP acts a crucial inhibitor in multiple immunological cells. The YAP activation in T cells regulates the differentiation and functions of Tregs and CD8+ T cells, which influences tumour progression further. The YAP activation in TAMs triggers the differentiation and functions of M2 phenotype. YAP expression in tumour cells recruit MDSCs and TAMs via releasing relevant cytokines include IL-6 and Cxcl5. TAMs, tumour-associated macrophages; MDSCs, myeloid-derived suppressor cells.
